Organism: Mus musculus

Ligands in cell-cell communication lists:
Aanat (Serotonin N-acetyltransferase): listed by OmniPath ligrecextra; stimulation; PMID 12943195
Gnai2 (Guanine nucleotide-binding protein G(i) subunit alpha-2): listed by OmniPath ligrecextra; PMID 17215244, 17145710

Receptor: Q3SXF8